Pathway: betaine biosynthesis via choline pathway
Organism: Staphylococcus epidermidis (strain ATCC 12228 / FDA PCI 1200)

Class: Amine and polyamine biosynthesis

Sub-pathway: betaine aldehyde from choline (cytochrome c reductase route)
Step 1 of 1: Oxygen-dependent choline dehydrogenase, gene betA (SE_2165), UniProt Q8CMY2, EC 1.1.99.1, 1.2.1.8
  choline + A = betaine aldehyde + AH2 [RHEA:17433]
  betaine aldehyde + NAD(+) + H2O = glycine betaine + NADH + 2 H(+) [RHEA:15305]
  Cofactors: FAD
  Evidence for the pathway: by sequence model
